Benign neoplasm of colon
Organism: Homo sapiens
Source: DisGeNet, disease

Members (4):
- APC, AXIN2, POLD1, POLE